Cerebellar Ataxia and Hypogonadotropic Hypogonadism
Organism: Homo sapiens
Source: DisGeNet, disease

Members (2):
1. PNPLA6, RNF216